Equation: (2E,6E)-farnesyl diphosphate + H2O = (2E,6E)-farnesyl phosphate + phosphate + H(+)
Left side:
- (2E,6E)-farnesyl diphosphate [2-trans,6-trans-farnesyl diphosphate(3−)]: CHEBI:175763; formula C15H25O7P2, charge -3; SMILES CC(C)=CCC/C(C)=C/CC/C(C)=C/COP(=O)([O-])OP(=O)([O-])[O-]
- H2O [water]: CHEBI:15377; formula H2O, charge 0; SMILES O
Right side:
- (2E,6E)-farnesyl phosphate [(2E,6E)-farnesyl monophosphate(2−)]: CHEBI:88226; formula C15H25O4P, charge -2; SMILES CC(C)=CCC/C(C)=C/CC/C(C)=C/COP(=O)([O-])[O-]
- phosphate [hydrogenphosphate]: CHEBI:43474; formula HO4P, charge -2; SMILES O=P([O-])([O-])O
- H(+) [hydron]: CHEBI:15378; formula H, charge 1; SMILES [H+]
Reaction SMILES (left to right): CC(C)=CCC/C(C)=C/CC/C(C)=C/COP(=O)([O-])OP(=O)([O-])[O-].[H]O[H]>>CC(C)=CCC/C(C)=C/CC/C(C)=C/COP(=O)([O-])[O-].O=P([O-])([O-])O.[H+]
Status: approved, chemically balanced.

Enzymes curated in Swiss-Prot (12 proteins, 6 organisms):
- Homo sapiens (Human): NUDT18 (Q6ZVK8; physiological direction left-to-right; experimental; PMID:38944687); PLPP6 (Q8IY26; physiological direction left-to-right; experimental; PMID:19220020, PMID:20110354); NUDT15 (Q9NV35; physiological direction left-to-right; experimental; PMID:38944687)
- Methanosarcina mazei (strain ATCC BAA-159 / DSM 3647 / Goe1 / Go1 / JCM 11833 / OCM 88) (Methanosarcina frisia): MM_2582 (Q8PTX6; physiological direction left-to-right; experimental; PMID:34864834)
- Bos taurus (Bovine): PLPP6 (Q58DI5; physiological direction left-to-right; by similarity)
- Danio rerio (Zebrafish) (Brachydanio rerio): nudt18 (Q568Q0; physiological direction left-to-right; by similarity); plpp6 (Q5TZ07; physiological direction left-to-right; by similarity)
- Mus musculus (Mouse): Nudt18 (Q3U2V3; physiological direction left-to-right; by similarity); Nudt15 (Q8BG93; physiological direction left-to-right; by similarity); Plpp6 (Q9D4F2; physiological direction left-to-right; by similarity)
- Rattus norvegicus (Rat): Nudt18 (Q641Y7; physiological direction left-to-right; by similarity); Plpp6 (Q66H88; physiological direction left-to-right; by similarity)

Literature: PMID:19168029, PMID:38944687, PMID:34864834, PMID:20110354

Enzyme classification: EC 3.6.1.68, geranyl diphosphate phosphohydrolase
Gene Ontology function: GO:0120557 farnesyl diphosphatase activity
Cross-references: EcoCyc RXN-11776; MetaCyc RXN-11776
Rhea entry RHEA:48128.
